D4, zinc and double PHD fingers family 2 (gene DPF2, UniProt A6QQS0, BMDBP02345)

Organism: Bos taurus
Type: enzyme
General function: Involved in protein binding

Associated metabolites:
Zinc